N-Acyl-D-amino acid (cpd12866) in ModelSEED biochemistry

formula C3H2NO3R2, charge -1, mass 102.0; SMILES *C(=O)N[C@H](*)C(=O)[O-]

KEGG C06378

Consumed in:
- H2O + N-Acyl-D-amino acid <=> Acid + D-Amino acid (rxn06125, EC 3.5.1.81)
- H2O + H+ + N-Acyl-D-amino acid <=> Carboxylic acid + D-Amino acid (rxn39327)